obtustatin, Vipera lebetina obtusa
Homo sapiens, Comparative Toxicogenomics Database, MeSH C474313

Effects on cell and tissue processes:
- obtustatin, Vipera lebetina obtusa results in decreased cell adhesion mediated by integrin, in Myoblasts, Cell Line (PMID 34363821)
- [obtustatin, Vipera lebetina obtusa results in decreased cell adhesion mediated by integrin] which results in decreased peptide binding, in Myoblasts, Cell Line (PMID 34363821)
- obtustatin, Vipera lebetina obtusa inhibits the reaction [[ITGA1 protein binds to ITGB1 protein] which results in increased peptide binding], in Myoblasts, Cell Line (PMID 34363821)
